TNFRSF25: innate immunity interactions
Curated in InnateDB. Organism: Homo sapiens.

TNFRSF25 interacts with TNFSF15 (physical association). affinity chromatography technology, PMID 11911831; anti bait coimmunoprecipitation, epithelial cell, embryonic kidney cell line, PMID 20403353